Pathway: chorismate biosynthesis
Organism: Chlamydia trachomatis serovar A (strain ATCC VR-571B / DSM 19440 / HAR-13)

Class: Metabolic intermediate biosynthesis

Sub-pathway: chorismate from D-erythrose 4-phosphate and phosphoenolpyruvate
Step 2 of 7: 3-dehydroquinate synthase, gene aroB (CTA_0401), UniProt Q3KLY7, EC 4.2.3.4
  7-phospho-2-dehydro-3-deoxy-D-arabino-heptonate = 3-dehydroquinate + phosphate [RHEA:21968]
  Cofactors: NAD(+), Co(2+), Zn(2+)
  Location: Cytoplasm
  Function: Catalyzes the conversion of 3-deoxy-D-arabino-heptulosonate 7-phosphate (DAHP) to dehydroquinate (DHQ).
  Evidence for the pathway: by similarity
Step 6 of 7: 3-phosphoshikimate 1-carboxyvinyltransferase, gene aroA (CTA_0398), UniProt Q3KLZ0, EC 2.5.1.19
  3-phosphoshikimate + phosphoenolpyruvate => 5-O-(1-carboxyvinyl)-3-phosphoshikimate + phosphate [RHEA:21256]
  Location: Cytoplasm
  Evidence for the pathway: by sequence model
Step 7 of 7: Chorismate synthase, gene aroC (CTA_0400), UniProt Q3KLY8, EC 4.2.3.5
  5-O-(1-carboxyvinyl)-3-phosphoshikimate = chorismate + phosphate [RHEA:21020]
  Cofactors: FMNH2
  Function: Catalyzes the anti-1,4-elimination of the C-3 phosphate and the C-6 proR hydrogen from 5-enolpyruvylshikimate-3-phosphate (EPSP) to yield chorismate, which is the branch point compound that serves as the starting substrate for the three terminal pathways of aromatic amino acid biosynthesis. This reaction introduces a second double bond into the aromatic ring system.
  Evidence for the pathway: by sequence model
